Pathway figure: ROS production in nociceptive neurons exposed to TNFA
Paper: TNF-α Increases Production of Reactive Oxygen Species through Cdk5 Activation in Nociceptive Neurons. Rodrigo Sandoval, et al. Front Physiol. 2018;9:65. PMC5808211, F7
Automatic matches of the figure's words to Homo sapiens gene names (unchecked): CDK5, TNF, EGR1, MAPK1, MAPK3

Caption: Proposed mechanism for ROS production in nociceptive neurons exposed to TNF-α. Under an inflammatory state, primary sensory neurons are exposed to a pro-inflammatory cytokines soup. TNF-α binds to TNF-α receptor and triggers the MAPK/ERK1/2 pathway. ERK1/2 translocate to nucleus promoting the expression of the transcription factor Early growth response protein 1 (Egr1) which consecutively binds to the p35 promoter causing an increase of p35 protein expression. Activation of Cdk5 by p35 leads to phosphorylation of diverse substrates located in nociceptive neurons; we suggest that this event favors NOX complex association and consequently increases ROS production in these neurons. As ROS represent signaling molecules in pain hypersensitivity, we speculate that this redox imbalance could modify functions of other proteins involved in signal transmission of nociceptive neurons.
